MNXR193107: glycerol-3-phosphate dehydrogenase

Reaction: menaquinol-9 (MNXM12234) + dihydroxyacetone phosphate (MNXM77) = menaquinone-9 (MNXM1368730) + sn-glycerol 3-phosphate (MNXM66)
Mass and charge balanced.
Compounds:
- menaquinol-9 (MNXM12234; chebi:84541), C56H82O2, charge 0, SMILES CC(C)=CCC/C(C)=C/CC/C(C)=C/CC/C(C)=C/CC/C(C)=C/CC/C(C)=C/CC/C(C)=C/CC/C(C)=C/CC/C(C)=C/CC1=C(C)C(O)=C2C=CC=CC2=C1O
- dihydroxyacetone phosphate (MNXM77; chebi:57642), C3H5O6P, charge -2, SMILES O=C(CO)COP(=O)([O-])[O-]
- menaquinone-9 (MNXM1368730; chebi:44147), C56H80O2, charge 0, SMILES CC(C)=CCC/C(C)=C/CC/C(C)=C/CC/C(C)=C/CC/C(C)=C/CC/C(C)=C/CC/C(C)=C/CC/C(C)=C/CC/C(C)=C/CC1=C(C)C(=O)C2=C(C=CC=C2)C1=O
- sn-glycerol 3-phosphate (MNXM66; chebi:57597), C3H7O6P, charge -2, SMILES O=P([O-])([O-])OC[C@H](O)CO
EC numbers: 1.1.5.3 (glycerol-3-phosphate dehydrogenase)

The same reaction in each source database:
- MetaCyc RXN-21405: menaquinone-9 + sn-glycerol 3-phosphate => menaquinol-9 + glycerone phosphate
